Reaction: IAOx N-oxide (MNXM1107464) + glutathione (MNXM490899) = (Z)-1-(glutathion-S-yl)-N-hydroxy-2-(1H-indol-3-yl)ethan-1-imine (MNXM1365503) + H2O (WATER)
Mass and charge balanced.
Compounds:
- IAOx N-oxide (MNXM1107464; seedM:cpd17395), C10H10N2O2, charge 0, SMILES O=[N+]([O-])CCC1=CNC2=CC=CC=C12
- glutathione (MNXM490899; chebi:57925), C10H16N3O6S, charge -1, SMILES [NH3+][C@@H](CCC(=O)N[C@@H](CS)C(=O)NCC(=O)[O-])C(=O)[O-]
- (Z)-1-(glutathion-S-yl)-N-hydroxy-2-(1H-indol-3-yl)ethan-1-imine (MNXM1365503; metacycM:CPD-12387), C20H24N5O7S, charge -1, SMILES [NH3+][C@@H](CCC(=O)N[C@@H](CS/C(CC1=CNC2=C1C=CC=C2)=N\O)C(=O)NCC(=O)[O-])C(=O)[O-]
- H2O (WATER; mnx:WATER), H2O, charge 0, SMILES [H]O[H]

The same reaction in each source database:
- ModelSEED: GSH + H+ + indole-3-acetonitrile oxide = H2O + indole-3-acetohydroximoyl-glutathione

Names: RXN-11421.c

Source identifiers: ModelSEED rxn21810
MetaNetX MNXR176038
